Ganglioside Ac-O-9-GT1b(t18:0)
==============================

SwissLipids class SLM:000758597.
Synonyms: N-acetyl-alpha-neuraminosyl-(2->3)-beta-D-galactosyl-(1->3)-N-acetyl-beta-galactosaminyl-(1->4)-[alpha-N-acetyl-9-O-acetylneuraminosyl-(2->8)-N-acetyl-alpha-neuraminosyl-(2->3)]-beta-D-galactosyl-(1->4)-beta-D-glucosyl-(1<->1')-ceramide(t18:0)(3-)
Parent class: N-acetyl-alpha-neuraminosyl-(2->3)-beta-D-galactosyl-(1->3)-N-acetyl-beta-galactosaminyl-(1->4)-[alpha-N-acetyl-9-O-acetylneuraminosyl-(2->8)-N-acetyl-alpha-neuraminosyl-(2->3)]-beta-D-galactosyl-(1->4)-beta-D-glucosyl-(11')-ceramide(3-)
Formula: C80H131N5O49R
SMILES: [C@@]1(O[C@H]2[C@H]([C@H](O[C@H]([C@@H]2O)O[C@@H]3[C@H](O[C@@H](OC[C@@H]([C@@H]([C@@H](CCCCCCCCCCCCCC)O)O)NC(=O)*)[C@@H]([C@H]3O)O)CO)CO)O[C@H]4[C@@H]([C@H]([C@@H](O)[C@H](O4)CO)O[C@@H]5O[C@@H]([C@@H]([C@@H]([C@H]5O)O[C@]6(O[C@]([C@@H]([C@H](C6)O)NC(C)=O)([C@@H]([C@@H](CO)O)O)[H])C([O-])=O)O)CO)NC(C)=O)(O[C@]([C@H](NC(=O)C)[C@H](C1)O)([C@@H]([C@H](O[C@]7(O[C@]([C@@H]([C@H](C7)O)NC(C)=O)([C@@H]([C@@H](COC(=O)C)O)O)[H])C([O-])=O)CO)O)[H])C([O-])=O
ChEBI: CHEBI:142336
Lipid structures in the class: 85